Text mining of the figure suggests these Homo sapiens genes: LAP, CAV1, NOX1, NOX4, SMAD4, SMAD3, SMAD2, HIF1A, SNAI1, ACTA2, CDH5

Paper: PMC6734087
Pathway figure: Diagrammatic representation of other pathways involved in endothelial to mesenchymal transition (EndMT) regulation
